Heme A biosynthesis in Cereibacter sphaeroides (strain ATCC 17023 / DSM 158 / JCM 6121 / CCUG 31486 / LMG 2827 / NBRC 12203 / NCIMB 8253 / ATH 2.4.1.) (Rhodobacter sphaeroides)

Class: Porphyrin-containing compound metabolism

Sub-pathway: heme A from heme O
Step 1 of 1: Heme A synthase, gene ctaA (RHOS4_30470), UniProt Q3IXW9, EC 1.17.99.9
  Fe(II)-heme o + 2 A + H2O => Fe(II)-heme a + 2 AH2 [RHEA:63388]
  Cofactors: heme b
  Location: Cell membrane; Multi-pass membrane protein
  Function: Catalyzes the conversion of heme O to heme A by two successive hydroxylations of the methyl group at C8. The first hydroxylation forms heme I, the second hydroxylation results in an unstable dihydroxymethyl group, which spontaneously dehydrates, resulting in the formyl group of heme A.
  Evidence for the pathway: by sequence model
